Relations of Homo sapiens ITGAD in Comparative Toxicogenomics Database, through Pathway Commons

ITGAD is affected by Aflatoxin B2 alpha [PMID 30157460]; aflatoxin B1 [PMID 30157460]; benzo[a]pyrene [PMID 27901495, 30157460]; benzo[e]pyrene [PMID 30157460]; butanal [PMID 26079696]; cadmium atom [PMID 35301059]; methapyrilene [PMID 30157460]; ozone [PMID 35430440]; perfluorohexanesulfonic acid [PMID 25812627]; perfluorononanoic acid [PMID 25812627]; perfluorooctane-1-sulfonic acid [PMID 25812627]; perfluorooctanoic acid [PMID 25812627]; tebuconazole [PMID 30458266]; triclosan [PMID 30510588].